Organism: Bos taurus
Type: enzyme
EC: 1.1.1.27, 1.1.1.-
General function: Energy production and conversion

Associated metabolites
L-Lactic acid; Pyruvic acid; NAD; NADH

Pathways
(S)-lactate from pyruvate: step 1/1; Fermentation; Pyruvate fermentation to lactate

Protein: L-lactate dehydrogenase A chain (gene LDHA, UniProt P19858, BMDBP00575, locus 29qter)